# L-glutamate:coenzyme F420-0 ligase (GDP-forming)
KEGG reaction R09399

Equation:
Coenzyme F420-0 + GTP + L-Glutamate <=> Coenzyme F420-1 + GDP + Orthophosphate

Compounds:
- Orthophosphate (C00009, H3PO4)
- L-Glutamate (C00025, C5H9NO4)
- GDP (C00035, C10H15N5O11P2)
- GTP (C00044, C10H16N5O14P3)
- Coenzyme F420-1 (C19152, C24H29N4O15P)
- Coenzyme F420-0 (C19153, C19H22N3O12P)

Substrate-product pairs:
- GDP / GTP (RC00002)
- L-Glutamate / Coenzyme F420-1 (RC00064)
- Coenzyme F420-1 / Coenzyme F420-0 (RC00141)

Pathways:
- Methane metabolism (map00680)
- Metabolic pathways (map01100)
- Microbial metabolism in diverse environments (map01120)
- Biosynthesis of cofactors (map01240)

Modules:
- F420 biosynthesis, archaea (M00378)

Enzymes:
- coenzyme F420-0:L-glutamate ligase (EC 6.3.2.31)

Orthologs:
- coenzyme F420-0:L-glutamate ligase / coenzyme F420-1:gamma-L-glutamate ligase (cofE, K12234)
- dehydro coenzyme F420 reductase / coenzyme F420-0:L-glutamate ligase / coenzyme F420-1:gamma-L-glutamate ligase (fbiB, K24998)
